DEGS1 (Sphingolipid delta(4)-desaturase DES1, Q5F3C1), Gallus gallus

Lipid metabolism enzyme curated in SwissLipids (SLP:000001830). Curated reactions: 6.

1. 1 all-trans-retinol => 1 11-cis-retinol (RHEA:19142)
2. 1 all-trans-retinol => 1 9-cis-retinol (RHEA:55349)
3. 1 all-trans-retinol => 1 13-cis-retinol (RHEA:55353)
4. 1 all-trans-retinol <= 1 11-cis-retinol (RHEA:19143)
5. 1 11-cis-retinol => 1 13-cis-retinol (RHEA:55357)
6. 1 11-cis-retinol => 1 9-cis-retinol (RHEA:55361)